MNXR100567: Hydroxybenzoate Decaprenyltransferase

Reaction: diphosphate (MNXM11) + 4-hydroxy-3-(all-trans-decaprenyl)benzoate (MNXM733937) = all-trans-decaprenyl diphosphate (MNXM1371339) + 4-hydroxybenzoate (MNXM164)
Mass and charge balanced.
Compounds:
- diphosphate (MNXM11; chebi:33019), HO7P2, charge -3, SMILES [H]OP(=O)([O-])OP(=O)([O-])[O-]
- 4-hydroxy-3-(all-trans-decaprenyl)benzoate (MNXM733937; chebi:84503), C57H85O3, charge -1, SMILES CC(C)=CCC/C(C)=C/CC/C(C)=C/CC/C(C)=C/CC/C(C)=C/CC/C(C)=C/CC/C(C)=C/CC/C(C)=C/CC/C(C)=C/CC/C(C)=C/CC1=CC(C(=O)[O-])=CC=C1O
- all-trans-decaprenyl diphosphate (MNXM1371339; chebi:60721), C50H81O7P2, charge -3, SMILES CC(C)=CCC/C(C)=C/CC/C(C)=C/CC/C(C)=C/CC/C(C)=C/CC/C(C)=C/CC/C(C)=C/CC/C(C)=C/CC/C(C)=C/CC/C(C)=C/COP(=O)([O-])OP(=O)([O-])[O-]
- 4-hydroxybenzoate (MNXM164; chebi:17879), C7H5O3, charge -1, SMILES O=C([O-])C1=CC=C(O)C=C1
EC numbers: 2.5.1.39 (4-hydroxybenzoate polyprenyltransferase)

The same reaction in each source database:
- BiGG HBZOPT10m (Hydroxybenzoate Decaprenyltransferase): Diphosphate + 3-Decaprenyl-4-hydroxybenzoate = 4-Hydroxybenzoate + All trans Decaprenyl diphosphate
- MetaCyc RXN-9230: all-trans-decaprenyl diphosphate + 4-hydroxybenzoate => 4-hydroxy-3-decaprenylbenzoate + diphosphate
- Rhea 44564: all-trans-decaprenyl diphosphate + 4-hydroxybenzoate = 4-hydroxy-3-(all-trans-decaprenyl)benzoate + diphosphate
- ModelSEED rxn21734 (4-hydroxybenzoate decaprenyltransferase; RXN-9230.c): 4-Hydroxybenzoate + all-trans-Decaprenyl diphosphate = PPi + H+ + 3-decaprenyl-4-hydroxybenzoate
- ModelSEED rxn38477 (RXN-9230.e; 4-hydroxybenzoate decaprenyltransferase): 4-Hydroxybenzoate + all-trans-Decaprenyl diphosphate = PPi + H+ + 3-decaprenyl-4-hydroxybenzoate
